Caption: Trans-omics of pABA effects of P. gingivalis on the tetrahydrofolate metabolic pathway. Red, blue and yellow short arrows represent proteins up-, down-, or non-regulated by pABA respectively (see Methods for statistical thresholds). * represents a non-detect in the proteome but down regulated at the transcriptional level. Ϯ represents a protein unchanged in the proteome but upregulated at the transcriptional level. Red and blue connecting arrows represent functionally predicted up- and down-regulation respectively. Blue font denotes PLP-dependent enzymes whose functions were suppressed as shown in the metabolome (). Red and blue boxes represent increased and decreased metabolite production respectively.
Paper: Metabolic crosstalk regulates Porphyromonas gingivalis colonization and virulence during oral polymicrobial Infection. Masae Kuboniwa, et al. Nat Microbiol. 2017 Nov;2(11):1493-1499. PMC5678995, F3
Pathway figure: Trans-omics of pABA effects of P
